Organism: Pseudomonas aeruginosa PAO1
Source: PAMDB

## Proteins
Aerobic C4-dicarboxylate transport protein (dctA, PA1183); Aerobic respiration control sensor protein ArcB (arcB, PA5172); Chemotaxis protein CheA (cheA, PA0178); Chemotaxis protein methyltransferase (cheR, PA0175); Chemotaxis response regulator protein-glutamate methylesterase (cheB, PA0173); Formate dehydrogenase, nitrate-inducible, cytochrome b556(fdn) subunit (fdnI, PA4810); Formate dehydrogenase, nitrate-inducible, iron-sulfur subunit (fdnH, PA4811); Formate dehydrogenase, nitrate-inducible, major subunit (fdnG, PA4812); MuxB probable RND efflux transporter (muxB, PA2527); MuxC probable RND efflux transporter (muxC, PA2526); Nitrate/nitrite sensor protein narX (narX, PA3878); Phosphate regulon sensor protein phoR (phoR, PA5361); Potassium-transporting ATPase A chain (kdpA, PA1633); Potassium-transporting ATPase B chain (kdpB, PA1634); Potassium-transporting ATPase C chain (kdpC, PA1635); Protein kdpF (kdpF, PA1632); Sensor protein creC (creC, PA0464); Sensor protein kdpD (kdpD, PA1636); [Protein-PII] uridylyltransferase (glnD, PA3658)

## Metabolites
ADP; Acetic acid; Acetyl-CoA; Adenine; Adenosine monophosphate; Adenosine triphosphate; Carbon dioxide; Citric acid; Copper; D-Glucose; Dephospho-CoA; Formic acid; Fumaric acid; Hydroquinone; Iron; L-Aspartic acid; L-Glutamine; L-Malic acid; Magnesium; Methanol; NAD; NADH; Nitrate; Nitrite; Oxalacetic acid; Oxygen; Phosphate; Potassium; Pyrophosphate; Quinone; S-Adenosylhomocysteine; S-Adenosylmethionine; Succinic acid; Uridine triphosphate; Water; Zinc

Pathway: Two-component system (pae02020)